Caption: Oral–systemic–brain pathway linking periodontitis (PD) and psychosis (PZ) via immunometabolic redox stress and the TXNIP–NLRP3 node. The schematic depicts three interacting compartments. ((Left), green—“Oral/periodontium”): Chronic bacterial biofilm dominated by Porphyromonas gingivalis (releasing lipopolysaccharide and gingipain virulence factors), gingival epithelium breakdown, ulceration, and chronic periodontitis-associated local oxidative stress (reactive oxygen species, ROS), constituting a continuous local source of pathogen- and damage-associated molecular patterns (PAMPs/DAMPs) and pro-inflammatory mediators. ((Center), light blue—“Systemic circulation and brain inflammasome”): Oral signals and systemic redox stress converge on the TXNIP–NLRP3 inflammasome (TXNIP–ROS sensor/NLRP3–ASC (apoptosis-associated speck-like protein containing a CARD)/caspase-1 axis), driving maturation of interleukin (IL)-1beta and IL-18, sustaining systemic oxidative stress (e.g., lipid peroxidation), promoting blood–brain barrier (BBB) permeability and breakdown, and supporting NOX4-linked microglial activation and neuroinflammation in the brain parenchyma; this compartment represents the key molecular convergence point amplifying inflammation and oxidative stress. ((Right), lavender—“Severe mental illness (SMI)”): Schizophrenia-spectrum disorders (SSD)—including positive symptoms, negative symptoms, and cognitive deficits—together with mood-related symptoms when present in broader SMI subgroups (bipolar disorder and major depression with psychotic features), neurotransmitter imbalance (dopamine, glutamate), hypothalamic–pituitary–adrenal (HPA) axis dysregulation, and mitochondrial dysfunction. A dedicated bottom-right inset summarizes translational adjuncts (Tier III)—nonsurgical periodontal therapy (NSPT) combined with cardiometabolic monitoring, candidate redox modulators (N-acetylcysteine, NAC; mitoquinone mesylate, MitoQ), and oral fluid biomarker panels (salivary NLRP3, gingival crevicular fluid cytokines)—positioned as the actionable layer of the cascade. Arrow styles encode evidence tier (per Table 1): solid arrows = supported (Tier I—RCTs, meta-analyses, large cohorts), with reference labels [8,21,23] for the supported oral-to-systemic axis and [59] for the TXNIP–NLRP3-to-brain axis; dashed arrows = plausible (Tier II—convergent mechanistic evidence), including the bidirectional feedback loop between the oral and systemic compartments (“feedback”) and the bidirectional amplification loop between the systemic and brain compartments [59,69] (“amplification”); dotted arrows = hypothetical (Tier IV—extensions proposed by the present review), including the direct oral–brain axis bypass [11,28] in the lower margin and the curved clinical recurrence feedback loop in the upper margin. Arrow color reflects compartment of origin (red = oral, blue = brain, and teal = systemic feedback) and is decorative only; the level of evidence is encoded exclusively by arrow style (solid/dashed/dotted), as detailed in the legend bar at the bottom of the figure. Reference tags A–C in the figure summarize the three principal supported/plausible links (A: oral TXNIP–NLRP3 [8,21,23]; B: brain TXNIP–NLRP3 [59]; C: bidirectional feedback [59,69]). Abbreviations: BBB, blood–brain barrier; CNS, central nervous system; CRP, C-reactive protein; DAMPs, damage-associated molecular patterns; GCF, gingival crevicular fluid; HPA, hypothalamic–pituitary–adrenal; IL, interleukin; MitoQ, mitoquinone mesylate; NAC, N-acetylcysteine; NF-kB, nuclear factor κ-B; NLRP3, NOD-like receptor pyrin domain-containing 3; NOX4, NADPH oxidase 4; NSPT, nonsurgical periodontal therapy; PAMPs, pathogen-associated molecular patterns; PD, periodontal disease; PZ, psychosis; ROS, reactive oxygen species; SMI, severe mental illness; SSD, schizophrenia-spectrum disorders; TXNIP, thioredoxin-interacting protein. Conceptual schematic prepared with Google Gemini AI assistance for the graphical layout and verified by all co-authors
Paper: Silent Inflammation: A Critical Narrative Review of the Relationship Between Periodontal Disease and Psychosis—The Role of Oxidative Stress and Iatrogenic Comorbidities. Brindusa E. Focseneanu, et al. Antioxidants (Basel). 2026 Jun;15(6). PMC13295320, F1
Pathway figure: Oral–systemic–brain pathway linking periodontitis (PD) and psychosis (PZ) via immunometabolic redox stress and the TXNIP–NLRP3 node
